Lorazepam (JP18/USP/INN)
KEGG drug D00365
Also called: Ativan (TN)

[Properties]
Formula: C15H10Cl2N2O2
Exact mass: 320.0119
Mol weight: 321.15

[Efficacy]
Antianxiety, Anticonvulsant, Minor tranquilizer

[Pathways of the targets]
Neuroactive ligand-receptor interaction (hsa04080)
GABAergic synapse (hsa04727)

[Metabolism]
Enzyme: UGT2B7, UGT2B15

[Class]
Neuropsychiatric agent
DG01567  GABA-A receptor agonist
DG01914  Anxiolytics, benzodiazepine derivatives
DG03199  Antiepileptic agent
Metabolizing enzyme substrate
DG02924  UGT substrate
DG03190  UGT2B7 substrate
DG03187  UGT2B15 substrate

[Products]
LORAZEPAM (A-S Medication Solutions), LORAZEPAM (A-S Medication Solutions), LORAZEPAM (A-S Medication Solutions), LORAZEPAM (A-S Medication Solutions), LORAZEPAM (ANI Pharmaceuticals), LORAZEPAM (Advanced Rx of Tennessee), LORAZEPAM (American Health Packaging), LORAZEPAM (Amneal Pharmaceuticals LLC), LORAZEPAM (Amneal Pharmaceuticals LLC), LORAZEPAM (Aphena Pharma Solutions - Tennessee), LORAZEPAM (Aphena Pharma Solutions - Tennessee), LORAZEPAM (Aphena Pharma Solutions - Tennessee), LORAZEPAM (Aphena Pharma Solutions - Tennessee), LORAZEPAM (Aphena Pharma Solutions - Tennessee), LORAZEPAM (Aphena Pharma Solutions - Tennessee), LORAZEPAM (Aphena Pharma Solutions - Tennessee), LORAZEPAM (Aphena Pharma Solutions - Tennessee), LORAZEPAM (Aphena Pharma Solutions - Tennessee), LORAZEPAM (Aphena Pharma Solutions - Tennessee), LORAZEPAM (Aphena Pharma Solutions - Tennessee), LORAZEPAM (Aphena Pharma Solutions - Tennessee), LORAZEPAM (Aphena Pharma Solutions - Tennessee), LORAZEPAM (Aphena Pharma Solutions - Tennessee), LORAZEPAM (Aphena Pharma Solutions - Tennessee), LORAZEPAM (Asclemed USA), LORAZEPAM (Asclemed USA), LORAZEPAM (Aurolife Pharma LLC), LORAZEPAM (Bryant Ranch Prepack), LORAZEPAM (Bryant Ranch Prepack), LORAZEPAM (Bryant Ranch Prepack), LORAZEPAM (Bryant Ranch Prepack), LORAZEPAM (Bryant Ranch Prepack), LORAZEPAM (Bryant Ranch Prepack), LORAZEPAM (Cardinal Health 107), LORAZEPAM (Chartwell RX), LORAZEPAM (Chartwell RX), LORAZEPAM (Clinical Solutions Wholesale), LORAZEPAM (DIRECT RX), LORAZEPAM (DirectRx), LORAZEPAM (Direct_Rx), LORAZEPAM (Fresenius Kabi USA), LORAZEPAM (Golden State Medical Supply), LORAZEPAM (Hikma Pharmaceuticals USA), LORAZEPAM (Hospira), LORAZEPAM (International Medication Systems), LORAZEPAM (Leading Pharma), LORAZEPAM (Major Pharmaceuticals), LORAZEPAM (NuCare Pharmaceuticals), LORAZEPAM (NuCare Pharmaceuticals), LORAZEPAM (NuCare Pharmaceuticals), LORAZEPAM (NuCare Pharmaceuticals), LORAZEPAM (NuCare Pharmaceuticals), LORAZEPAM (NuCare Pharmaceuticals), LORAZEPAM (NuCare Pharmaceuticals), LORAZEPAM (NuCare Pharmaceuticals), LORAZEPAM (NuCare Pharmaceuticals), LORAZEPAM (NuCare Pharmaceuticals), LORAZEPAM (NuCare Pharmaceuticals), LORAZEPAM (PD-Rx Pharmaceuticals), LORAZEPAM (PD-Rx Pharmaceuticals), LORAZEPAM (PD-Rx Pharmaceuticals), LORAZEPAM (PD-Rx Pharmaceuticals), LORAZEPAM (PD-Rx Pharmaceuticals), LORAZEPAM (PD-Rx Pharmaceuticals), LORAZEPAM (PharmPak), LORAZEPAM (Pharmaceutical Associates), LORAZEPAM (Preferred Pharmaceuticals), LORAZEPAM (Preferred Pharmaceuticals), LORAZEPAM (Preferred Pharmaceuticals), LORAZEPAM (Proficient Rx LP), LORAZEPAM (Proficient Rx LP), LORAZEPAM (Proficient Rx LP), LORAZEPAM (Proficient Rx LP), LORAZEPAM (REMEDYREPACK), LORAZEPAM (REMEDYREPACK), LORAZEPAM (REMEDYREPACK), LORAZEPAM (REMEDYREPACK), LORAZEPAM (REMEDYREPACK), LORAZEPAM (REMEDYREPACK), LORAZEPAM (REMEDYREPACK), LORAZEPAM (REMEDYREPACK), LORAZEPAM (REMEDYREPACK), LORAZEPAM (REMEDYREPACK), LORAZEPAM (REMEDYREPACK), LORAZEPAM (RedPharm Drug), LORAZEPAM (RedPharm Drug), LORAZEPAM (RedPharm Drug), LORAZEPAM (RedPharm Drug), LORAZEPAM (RedPharm Drug), LORAZEPAM (RedPharm Drug), LORAZEPAM (RedPharm Drug), LORAZEPAM (Rising Pharma Holdings), LORAZEPAM (SUN PHARMACEUTICAL INDUSTRIES), LORAZEPAM (Teva Pharmaceuticals USA)

[Classification]
Anatomical Therapeutic Chemical (ATC) classification > N NERVOUS SYSTEM > N05 PSYCHOLEPTICS > N05B ANXIOLYTICS > N05BA Benzodiazepine derivatives > N05BA06 Lorazepam
USP drug classification > Anticonvulsants > Gamma-aminobutyric Acid (GABA) Augmenting Agents > Benzodiazepines > Lorazepam
USP drug classification > Anxiolytics > Benzodiazepines > Lorazepam
Therapeutic category of drugs in Japan > 1  Agents affecting nervous system and sensory organs > 11  Agents affecting central nervous system > 112  Hypnotics and sedatives, anxiolytics > 1124  Benzodiazepins
Therapeutic category of drugs in Japan > 1  Agents affecting nervous system and sensory organs > 11  Agents affecting central nervous system > 113  Antiepileptics > 1139  Others
Drug groups > Neuropsychiatric agent > DG01567  GABA-A receptor agonist
Drug groups > Neuropsychiatric agent > DG01914  Anxiolytics, benzodiazepine derivatives
Drug groups > Neuropsychiatric agent > DG03199  Antiepileptic agent
Drug groups > Metabolizing enzyme substrate > DG02924  UGT substrate > DG03190  UGT2B7 substrate
Drug groups > Metabolizing enzyme substrate > DG02924  UGT substrate > DG03187  UGT2B15 substrate
Drug classes > Neuropsychiatric agent > DG03199  Antiepileptic agent
Target-based classification of drugs > Ion channels > Ligand-gated ion channels > GABA (ionotropic) > GABR
Drugs listed in the Japanese Pharmacopoeia > Chemicals
Drug metabolizing enzymes and transporters [br08309.html] > Drug metabolizing enzymes
Narcotics and psychotropics in Japan [br08308.html] > Psychotropics by Cabinet order Article 3 (78 substances)

[Comment]
Benzodiazepine derivative
Therapeutic category: 1124 1139
ATC code: N05BA06
Product: D00365<JP/US>

[Cross-references]
CAS: 846-49-1
PubChem: 7847431
ChEBI: 6539
LigandBox: D00365
NIKKAJI: J3.337E
